Organism: Saccharomyces cerevisiae S288C
Source: Gene Ontology annotations (SGD)

Activated targets (1):
- SPI1 (S000000952), Spi1p: target of positive regulation of transcription by RNA polymerase II, mutant phenotype, during or as part of cellular response to acidic pH, PMID 16980434

Regulon: HAA1 regulon
Regulator gene: S000006212, Haa1p
